Relations of Homo sapiens TLN2 in Comparative Toxicogenomics Database, through Pathway Commons
Gene-to-gene relations here were derived automatically, often by joining two papers through a shared chemical. They need not mean that one gene acts on the other.

TLN2 has its expression controlled by ESR2 [PMID 20404318]; NOG [PMID 27188386].
TLN2 is affected by 17beta-estradiol [PMID 20404318]; 2,4-dibromophenyl 2,4,6-tribromophenyl ether [PMID 31675489]; 3,3',5,5'-tetrabromobisphenol A [PMID 31675489]; 4,4'-sulfonyldiphenol [PMID 34186270]; Benzo[k]fluoranthene [PMID 21635667]; Bisphenol B [PMID 34186270]; CGP 52608 [PMID 28238834]; Delta(9)-tetrahydrocannabinol [PMID 29691375]; FR900359 [PMID 37730182]; Indeno[1,2,3-cd]pyrene [PMID 21635667]; N(alpha)-methyl-L-tryptophan [PMID 31054353]; O-methyleugenol [PMID 32234424]; acrolein [PMID 32699268, 32845096]; aflatoxin B1 [PMID 21641981, 27153756, 30157460]; all-trans-retinoic acid [PMID 23724009]; alpha-pinene [PMID 32699268]; arsenic trichloride [PMID 21750348]; benzatropine [PMID 34122009]; benzo[a]pyrene [PMID 19770486, 20064835, 20106945, 21569818, 21632981, 21715664 and 5 more]; benzo[a]pyrene diol epoxide I [PMID 26238291]; benzo[e]pyrene [PMID 30157460]; bisphenol A [PMID 31601247, 31675489, 37567409]; caffeine [PMID 35688186]; cannabidiol [PMID 34122009]; cisplatin [PMID 22023808, 27392435].
TLN2 is affected by clozapine [PMID 34122009]; copper(II) sulfate [PMID 19549813]; cyclosporin A [PMID 25562108]; cytarabine [PMID 21198554]; decabromodiphenyl ether [PMID 31675489]; dicrotophos [PMID 28302478]; dorsomorphin [PMID 27188386]; doxorubicin [PMID 29803840]; fulvestrant [PMID 31601247]; haloperidol [PMID 34122009]; ivermectin [PMID 32959892]; methapyrilene [PMID 30157460]; methotrexate [PMID 21678067]; nickel atom [PMID 25583101]; nickel sulfate [PMID 16780908]; ouabain [PMID 28795476]; ozone [PMID 32699268, 32845096]; paracetamol [PMID 26690555, 29067470]; sunitinib [PMID 31533062]; tetraphene [PMID 21635667]; valproic acid [PMID 23179753, 27188386, 28001369, 29154799]; volatile organic compound [PMID 32699268].
TLN2 is in a complex with RORA.